Relations of Homo sapiens ZNF436 in Comparative Toxicogenomics Database, through Pathway Commons
Gene-to-gene relations here were derived automatically, often by joining two papers through a shared chemical. They need not mean that one gene acts on the other.

ZNF436 has its expression controlled by INS [PMID 28628672]; NOG [PMID 27188386].
ZNF436 is affected by 3-isobutyl-1-methyl-7H-xanthine [PMID 28628672]; 4,4'-sulfonyldiphenol [PMID 31601247]; 8-Br-cAMP [PMID 22079614]; Arsenic [PMID 25304211]; CGP 52608 [PMID 28238834]; N(alpha)-methyl-L-tryptophan [PMID 31054353]; acrylamide [PMID 32763439]; aflatoxin B1 [PMID 27153756]; bisphenol A [PMID 28628672, 31601247, 36232920]; carbamazepine [PMID 25979313]; copper(II) oxide [PMID 22077320]; copper(II) sulfate [PMID 19549813]; dexamethasone [PMID 28628672]; dorsomorphin [PMID 27188386]; doxorubicin [PMID 29803840]; entinostat [PMID 26272509, 27188386]; ethyl methanesulfonate [PMID 23649840]; formaldehyde [PMID 20655997, 23649840]; fulvestrant [PMID 31601247]; indometacin [PMID 28628672]; leflunomide [PMID 28988120]; methyl methanesulfonate [PMID 23649840]; methylmercury chloride [PMID 28001369]; panobinostat [PMID 26272509, 27188386]; rifampicin [PMID 24552687].
ZNF436 is affected by sunitinib [PMID 31533062]; torcetrapib [PMID 23228038]; trichostatin A [PMID 24935251, 26272509, 27188386]; triclosan [PMID 30510588]; urethane [PMID 28818685]; valproic acid [PMID 23179753, 25979313, 26272509, 27188386, 28001369]; vanadyl sulfate [PMID 16330358]; zoledronic acid [PMID 20977926].
ZNF436 is in a complex with RORA.